Pathway: Salivary secretion
KEGG reference pathway map04970
Class: Organismal Systems > Digestive system

Saliva has manifold functions in maintaining the integrity of the oral tissues, in protecting teeth from caries, in the tasting and ingestion of food, in speech and in the tolerance of tenures, for example. Salivary secretion occurs in response to stimulation by neurotransmitters released from autonomic nerve endings. There are two secretory pathways: protein exocytosis and fluid secretion. Sympathetic stimulation leads to the activation of adenylate cyclase and accumulation of intracellular cAMP. The elevation of cAMP causes the secretion of proteins such as amylase and mucin. In contrast, parasympathetic stimulation activates phospholipase C and causes the elevation of intracellular Ca2+, which leads to fluid secretion; that is, water and ion transport. Ca2+ also induces amylase secretion, but the amount is smaller than that induced by cAMP.

[Interactions and regulation]
- L-Noradrenaline activates ADRB1/ADRB2/ADRB3 and ADRA1A/ADRA1B/ADRA1D.
- ADRB1/ADRB2/ADRB3 activates GNAS.
- GNAS activates ADCY1 group (ADCY1, ADCY2, ADCY3, ADCY4, ADCY5, ADCY6, ADCY7, ADCY8, ADCY9).
- ADCY1 group activates 3',5'-Cyclic AMP.
- 3',5'-Cyclic AMP activates PKA.
- PKA acts indirectly on VAMP2.
- ADRA1A/ADRA1B/ADRA1D activates GNAQ.
- GNAQ activates PLCB.
- PLCB activates Diacylglycerol and D-myo-Inositol 1,4,5-trisphosphate.
- Diacylglycerol activates PRKCA/PRKCB/PRKCG.
- D-myo-Inositol 1,4,5-trisphosphate activates ITPR1/ITPR2/ITPR3.
- Acetylcholine activates CHRM3.
- CHRM3 activates GNAQ.
- Calcium cation activates CALM.
- Calcium cation acts indirectly on KCNN4, KCNMA1, BEST2 and AQP5.
- CALM activates NOS1.
- NOS1 activates Nitric oxide.
- Nitric oxide activates GUCY1A/GUCY1B.
- GUCY1A/GUCY1B activates 3',5'-Cyclic GMP.
- 3',5'-Cyclic GMP activates PRKG1/PRKG2.
- PRKG1/PRKG2 activates CD38/BST1.
- CD38/BST1 activates Cyclic ADP-ribose.
- Cyclic ADP-ribose activates RYR3.
- AQP5 changes state to AQP5.

[Orthologs on the map]
- alpha-amylase (AMY, amyA, K01176) [EC 3.2.1.1]: human 124905666, 124905668, 128966568, 128966570, AMY1A, AMY1B, AMY1C, AMY2A, AMY2B; E. coli amyA, malS
- ADP-ribosyl cyclase 1 (CD38, K01242) [EC 3.2.2.6, 2.4.99.20]: human BST1, CD38
- sodium/potassium-transporting ATPase subunit gamma (FXYD domain-containing ion transport regulator 2) (FXYD2, ATP1G1, K01538): human FXYD2
- sodium/potassium-transporting ATPase subunit alpha (ATP1A, K01539) [EC 7.2.2.13]: human ATP1A1, ATP1A2, ATP1A3, ATP1A4
- sodium/potassium-transporting ATPase subunit beta (ATP1B, CD298, K01540): human ATP1B4, ATP1B1, ATP1B2, ATP1B3
- calmodulin (CALM, K02183): human CALML6, CALML5, CALM1, CALM2, CALM3, CALML3, CALML4; budding yeast CMD1
- classical protein kinase C alpha type (PRKCA, K02677) [EC 2.7.11.13]: human PRKCA, PRKCB, PRKCG; budding yeast PKC1
- muscarinic acetylcholine receptor M3 (CHRM3, K04131): human CHRM3
- adrenergic receptor alpha-1A (ADRA1A, K04135): human ADRA1A
- adrenergic receptor alpha-1B (ADRA1B, K04136): human ADRA1B
- adrenergic receptor alpha-1D (ADRA1D, K04137): human ADRA1D
- adrenergic receptor beta-1 (ADRB1, K04141): human ADRB1
- adrenergic receptor beta-2 (ADRB2, K04142): human ADRB2
- adrenergic receptor beta-3 (ADRB3, K04143): human ADRB3
- protein kinase A (PKA, K04345) [EC 2.7.11.11]: human PRKACA, PRKACB, PRKACG, PRKX; budding yeast TPK1, TPK3, TPK2
- guanine nucleotide-binding protein G(s) subunit alpha (GNAS, K04632): human GNAS
- guanine nucleotide-binding protein G(q) subunit alpha (GNAQ, K04634): human GNAQ
- potassium large conductance calcium-activated channel subfamily M alpha member 1 (KCNMA1, KCA1.1, K04936): human KCNMA1
- potassium intermediate/small conductance calcium-activated channel subfamily N member 4 (KCNN4, KCA3.1, K04945): human KCNN4
- inositol 1,4,5-triphosphate receptor type 1 (ITPR1, K04958): human ITPR1
- inositol 1,4,5-triphosphate receptor type 2 (ITPR2, K04959): human ITPR2
- inositol 1,4,5-triphosphate receptor type 3 (ITPR3, K04960): human ITPR3
- ryanodine receptor 3 (RYR3, K04963): human RYR3
- transient receptor potential cation channel subfamily V member 6 (TRPV6, K04975): human TRPV6
- solute carrier family 9 (sodium/hydrogen exchanger), member 1 (SLC9A1, NHE1, K05742): human SLC9A1
- P-type Ca2+ transporter type 2B (ATP2B, K05850) [EC 7.2.2.10]: human ATP2B1, ATP2B2, ATP2B3, ATP2B4
- phosphatidylinositol phospholipase C, beta (PLCB, K05858) [EC 3.1.4.11]: human PLCB1, PLCB2, PLCB3, PLCB4
- cGMP-dependent protein kinase 1 (PRKG1, K07376) [EC 2.7.11.12]: human PRKG1, PRKG2
- adenylate cyclase 1 (ADCY1, K08041) [EC 4.6.1.1]: human ADCY1
- adenylate cyclase 2 (ADCY2, K08042) [EC 4.6.1.1]: human ADCY2
- adenylate cyclase 3 (ADCY3, K08043) [EC 4.6.1.1]: human ADCY3
- adenylate cyclase 4 (ADCY4, K08044) [EC 4.6.1.1]: human ADCY4
- adenylate cyclase 5 (ADCY5, K08045) [EC 4.6.1.1]: human ADCY5
- adenylate cyclase 6 (ADCY6, K08046) [EC 4.6.1.1]: human ADCY6
- adenylate cyclase 7 (ADCY7, K08047) [EC 4.6.1.1]: human ADCY7
- adenylate cyclase 8 (ADCY8, K08048) [EC 4.6.1.1]: human ADCY8
- adenylate cyclase 9 (ADCY9, K08049) [EC 4.6.1.1]: human ADCY9
- aquaporin-5 (AQP5, K09867): human AQP5
- solute carrier family 12 (sodium/potassium/chloride transporter), member 2 (SLC12A2, NKCC1, K10951): human SLC12A2
- guanylate cyclase soluble subunit alpha (GUCY1A, K12318) [EC 4.6.1.2]: human GUCY1A2, GUCY1A1
- guanylate cyclase soluble subunit beta (GUCY1B, K12319) [EC 4.6.1.2]: human GUCY1B1
- lactoperoxidase (LPO, K12550) [EC 1.11.1.7]: human LPO
- nitric-oxide synthase, brain (NOS1, K13240) [EC 1.14.13.39]: human NOS1
- vesicle-associated membrane protein 2 (VAMP2, K13504): human VAMP2
- solute carrier family 4 (anion exchanger), member 2 (SLC4A2, AE2, K13855): human SLC4A2
- bestrophin-2 (BEST2, VMD2L1, K13879): human BEST2
- cystatin-SN (CST1, K13897): human CST1
- cystatin-SA (CST2, K13898): human CST2
- cystatin-C (CST3, K13899): human CST3
- cystatin-S (CST4, K13900): human CST4
- cystatin-D (CST5, K13901): human CST5
- mucin-5 (MUC5, K13908): human MUC5AC, MUC5B
- mucin-7 (MUC7, MG2, K13909): human MUC7
- salivary acidic proline-rich phosphoprotein 1/2 (PRH1_2, K13910): human PRH1, PRH2
- basic salivary proline-rich protein 1/2 (PRB1_2, K13911): human PRB1, PRB2
- deleted in malignant brain tumors 1 protein (DMBT1, K13912): human DMBT1
- histatin (HTN, K13913): human HTN1, HTN3
- statherin (STATH, K13914): human STATH
- lysozyme C (LYZ, K13915) [EC 3.2.1.17]: human LYZ
- cathelicidin antimicrobial peptide (CAMP, LL37, K13916): human CAMP
- ADP-ribosyl cyclase 2 (BST1, CD157, K18152) [EC 3.2.2.6, 2.4.99.20]: human BST1
- cGMP-dependent protein kinase 2 (PRKG2, K19477) [EC 2.7.11.12]: human PRKG2
- classical protein kinase C beta type (PRKCB, K19662) [EC 2.7.11.13]: human PRKCB
- classical protein kinase C gamma type (PRKCG, K19663) [EC 2.7.11.13]: human PRKCG

[Compounds]
- H2O (C00001)
- CO2 (C00011)
- Calcium cation (C00076)
- H+ (C00080)
- Diacylglycerol (C00165)
- Potassium cation (C00238)
- HCO3- (C00288)
- Nitric oxide (C00533)
- L-Noradrenaline (C00547)
- 3',5'-Cyclic AMP (C00575)
- Cl- (C00698)
- 3',5'-Cyclic GMP (C00942)
- D-myo-Inositol 1,4,5-trisphosphate (C01245)
- Sodium cation (C01330)
- Carbonic acid (C01353)
- Acetylcholine (C01996)
- Cyclic ADP-ribose (C13050)

[Related pathways]
- Calcium signaling pathway (map04020)
- Tight junction (map04530)
- Carbohydrate digestion and absorption (map04973)

[Cross-references]
- GO: 0046541

[References]
- Ishikawa Y et al. Water channels and zymogen granules in salivary glands. J Pharmacol Sci 100:495-512 (2006) doi:10.1254/jphs.CRJ06007X
- Ishikawa Y et al. Aquaporin-5 water channel in lipid rafts of rat parotid glands. Biochim Biophys Acta 1758:1053-60 (2006) doi:10.1016/j.bbamem.2006.03.026
- Ambudkar IS. Regulation of calcium in salivary gland secretion. Crit Rev Oral Biol Med 11:4-25 (2000) doi:10.1177/10454411000110010301
- Ishikawa Y and Ishida H. Aquaporin water channel in salivary glands. Jpn J Pharmacol 83:95-101 (2000) doi:10.1254/jjp.83.95
- Baum BJ. Principles of saliva secretion. Ann N Y Acad Sci 694:17-23 (1993) PMID:8105741
- Fujita-Yoshigaki J. Divergence and convergence in regulated exocytosis: the characteristics of cAMP-dependent enzyme secretion of parotid salivary acinar cells. Cell Signal 10:371-5 (1998) PMID:9720759
- Heitzmann D and Warth R. Physiology and pathophysiology of potassium channels in gastrointestinal epithelia. Physiol Rev 88:1119-82 (2008) doi:10.1152/physrev.00020.2007
- Proctor GB and Carpenter GH. Regulation of salivary gland function by autonomic nerves. Auton Neurosci 133:3-18 (2007) doi:10.1016/j.autneu.2006.10.006
- Turner RJ and Sugiya H. Understanding salivary fluid and protein secretion. Oral Dis 8:3-11 (2002) doi:10.1034/j.1601-0825.2002.10815.x
- Van Nieuw Amerongen A et al. Salivary proteins: protective and diagnostic value in cariology? Caries Res 38:247-53 (2004) doi:10.1159/000077762
- Nakamoto T et al. Functional and molecular characterization of the fluid secretion mechanism in human parotid acinar cells. Am J Physiol Regul Integr Comp Physiol 292:R2380-90 (2007) doi:10.1152/ajpregu.00591.2006
- Melvin JE et al. Regulation of fluid and electrolyte secretion in salivary gland acinar cells. Annu Rev Physiol 67:445-69 (2005) doi:10.1146/annurev.physiol.67.041703.084745
- Catalan MA et al. The salivary gland fluid secretion mechanism. J Med Invest 56 Suppl:192-6 (2009) doi:10.2152/jmi.56.192
- PubMed ids linked to this entry: 10682899, 10928320, 11936453, 15153696, 15709965, 16712780, 16799262, 17157080, 17347411, 18626068, 20224180, 8105741, 9720759
